Curated chemical-gene interactions, Comparative Toxicogenomics Database
Organism: Cricetulus griseus

Interactions in context:
- the compound binds to and affects the activity of PAM protein (PMID 16704972)

Compound: Iron (MeSH D007501)
